Cytochrome P450 3A4 (CYP3A4, UniProt P08684)

Organism: Homo sapiens
Cofactors: Heme
EC: 1.14.13.-; 1.14.13.157; 1.14.13.32; 1.14.13.67; 1.14.13.97

Function:
Cytochromes P450 are a group of heme-thiolate monooxygenases. In liver microsomes, this enzyme is involved in an NADPH-dependent electron transport pathway. It performs a variety of oxidation reactions (e.g. caffeine 8-oxidation, omeprazole sulphoxidation, midazolam 1'-hydroxylation and midazolam 4-hydroxylation) of structurally unrelated compounds, including steroids, fatty acids, and xenobiotics. Acts as a 1,8-cineole 2-exo-monooxygenase. The enzyme also hydroxylates etoposide.

Reactions catalysed:
Etoposide + Oxygen + NADH => Etoposide catechol + Water + Formaldehyde + NAD